Automatic matches of the figure's words to Homo sapiens gene names (unchecked): TGFB1, POLI, TRA, FOXP3, TLR1, TLR2, GCK, MIR200C, CD28, PTEN
Automatic matches of the figure's words to Mus musculus gene names (unchecked): Tgfb1, Poli, Foxp3, Tlr1, Tlr2, Gck, Mir200c, Cd28, Pten, Mtor

Caption: mTOR-mediated regulation of immune cells fate in the tumor microenvironment. Activation of mTORC2 following CD28 stimulation induces GCK expression. GCK promotes the migration of Tregs into tumor tissues via inducing rearrangement of the cytoskeleton. Inflammatory stimulus and Foxp3 reprogramming Treg cell metabolism by balancing mTORC1 signaling and glucose metabolism to promote the proliferation and suppressive function of Treg cells. TLR-mediated activation of mTOR impairs Treg cells suppressive capacity. In contrast to the mTOR pathway, Foxp3 reduces glucose uptake, glycolysis, and anabolic metabolism while enhancing oxidative and catabolic metabolism. AMPK activation following metabolic stresses such as increases in ATP: ADP ratio during hypoxia suppresses the expression of Glut1 and glycolysis in Tregs by modulating the mTORC1 signaling pathway, which reprograms Treg cell metabolism to promote mitochondrial oxidative metabolism rather than glycolysis. Interaction of PD-L1 on tumor cells with PD-1 on tumor-specific T cells promotes differentiation of naïve CD4+ T cells into Tregs. Downregulation of glutamine and leucine metabolism support Tregs differentiation while repressing the differentiation of Th1 and Th17 effector. In the TME, the upregulation of ARG-1 and iNOS expression in MDSCs results in the depletion of L-Arginine. ARG1-mediated hydrolysis of L-Arginine leads to urea production, which subsequently induces metabolic reprogramming of various cellular components in TME, especially T cells, by suppressing the mTOR signaling pathway. TAMs-derived exosomes enriched ApoE promotes the migration of gastric cancer cells by activating the PI3K/Akt/mTOR signaling pathway. Additionally, PI3K/ Akt/mTOR pathway increases the infiltration of immune-suppressive monocytes into tumor sites via inducing the expression of MCP-1 and IL-10, mainly through TGF-β1. Hypoxia-induced tumor exosomes that contain let-7a miRNA promote OXPHOS activity and downregulate insulin/Akt/mTOR signaling pathway in bone marrow-derived macrophages and promote polarization of infiltrating macrophages to an M2-like phenotype. mTOR inhibition suppressed the immunosuppressive function of MDSCs via blocking the iNOS pathway and ARG-1 activity. TAM, tumor microenvironment; GCK, glucokinase; mTOR, mammalian target of rapamycin; TLR, Toll-like receptor; Treg, regulatory T cell; Glut1, glucose transporter 1; ARG1, arginase 1; iNOS, inducible nitric oxide synthase; ApoE, apolipoprotein E; MCP-1, monocyte chemoattractant protein-1; ARG1, arginase 1; MDSC, myeloid-derived suppressor cells; PD-1, Programmed cell death protein 1; OXPHOS, oxidative phosphorylation; REDD1, regulated in development and DNA damage responses 1; TGF-β1, Transforming growth factor β1; Foxp3, factor forkhead box protein P3.
Paper: mTOR-Mediated Regulation of Immune Responses in Cancer and Tumor Microenvironment. Sahar Mafi, et al. Front Immunol. 2021;12:774103. PMC8894239, F3
Pathway figure: mTOR-Mediated Regulation of Immune Responses in Cancer and Tumor Microenvironment
